KIF20A (Homo sapiens): relations recorded in Comparative Toxicogenomics Database
Pathway Commons computed the links between genes from records about chemicals. Many just mean that two genes share a chemical or a treatment in the cited papers.

KIF20A has its expression controlled by ESR1 [PMID 18310284]; ESR2 [PMID 18310284].
KIF20A has its state changed by AQP7 [PMID 11972053, 32406909]; AQP9 [PMID 11972053, 19341753, 32406909]; AS3MT [PMID 28537708, 32406909]; CTSL [PMID 23968587, 32406909]; GSTO1 [PMID 16930657, 32406909]; PNP [PMID 12928150, 19248796, 32406909]; SLCO1B1 [PMID 16479312, 32406909].
KIF20A is affected by (S)-colchicine [PMID 24211769]; 1,1,1-Trichloro-2-(o-chlorophenyl)-2-(p-chlorophenyl)ethane [PMID 18204070]; 17beta-estradiol [PMID 16474171, 16514628, 19167446, 20106945, 31646340]; 2,2',4,4'-Tetrabromodiphenyl ether [PMID 31173147]; 2,3,7,8-tetrachlorodibenzodioxine [PMID 22298810, 26377647, 34747641]; 2-palmitoylglycerol [PMID 37199045]; 3,4-dichloroaniline [PMID 24172598]; CGP 52608 [PMID 28238834]; Copper [PMID 20971185]; Enterolactone [PMID 19167446]; FR900359 [PMID 37730182]; N-Nitrosopyrrolidine [PMID 32234424]; O-methyleugenol [PMID 32234424]; Resveratrol [PMID 19167446]; S-(1,2-dichlorovinyl)-L-cysteine [PMID 35811015]; Zinc deficiency [PMID 16979875, 22171008]; acrylamide [PMID 32763439]; adenine [PMID 24211769]; afimoxifene [PMID 16514628]; aflatoxin B1 [PMID 19770486, 20106945, 32234424]; all-trans-retinoic acid [PMID 33167477]; antimycin A [PMID 33512557]; arsenite(3-) [PMID 18929588, 31646340, 32406909]; azathioprine [PMID 22623647]; azoxystrobin [PMID 33512557].
KIF20A is affected by benzene [PMID 21843810]; benzo[a]pyrene [PMID 17942131, 19770486, 20064835, 21569818, 21632981, 22316170 and 1 more]; benzo[a]pyrene diol epoxide I [PMID 20018196, 20382639]; bicalutamide [PMID 15638997]; bis(2-chloroethyl) sulfide [PMID 25102026]; bisphenol A [PMID 16474171, 25181051, 29275510, 30816183, 30903817, 32145629 and 3 more]; cadmium atom [PMID 21120746, 31646340]; caffeine [PMID 35688186]; calcitriol [PMID 21592394]; carbamazepine [PMID 25979313]; choline [PMID 17616785]; cisplatin [PMID 21858171, 24211769, 27392435]; cobalt dichloride [PMID 19320972, 24386269]; copper(II) oxide [PMID 22077320]; copper(II) sulfate [PMID 19549813]; coumestrol [PMID 18310284, 19167446]; cyclosporin A [PMID 17942131, 20106945, 21632981, 22147139, 25562108]; deguelin [PMID 33512557]; diallyl trisulfide [PMID 34995734]; dibutyl phthalate [PMID 36828243]; diuron [PMID 24172598]; doxorubicin [PMID 29803840, 30031762]; ethyl methanesulfonate [PMID 24211769]; etoposide [PMID 24211769]; fenpyroximate [PMID 33512557].
KIF20A is affected by folic acid [PMID 24657277]; fulvestrant [PMID 16514628, 31646340]; genistein [PMID 16474171, 26865667]; hydrogen peroxide [PMID 20044591]; hydroxyurea [PMID 24211769]; ivermectin [PMID 32959892]; leflunomide [PMID 24136188, 28988120]; lipopolysaccharide [PMID 35811015]; lucanthone [PMID 21148553]; methamphetamine [PMID 25290377, 28341135]; methotrexate [PMID 24657277]; methyl methanesulfonate [PMID 24211769, 26011545]; mitomycin C [PMID 24211769]; niclosamide [PMID 28284560]; palbociclib [PMID 22869556]; paracetamol [PMID 17942131, 22230336, 29067470, 33387578]; perfluorononanoic acid [PMID 32588087]; perfluorooctanoic acid [PMID 36326898]; phenethyl isothiocyanate [PMID 26678675]; phorbol 13-acetate 12-myristate [PMID 16979875]; picoxystrobin [PMID 33512557]; piroxicam [PMID 21858171]; polychlorobiphenyl [PMID 16474171, 21334430]; progesterone [PMID 18070364, 21795739, 23012394]; propanal [PMID 26079696].
KIF20A is affected by pyrimidifen [PMID 33512557]; quercetin [PMID 21632981]; raloxifene hydrochloride [PMID 16514628]; rotenone [PMID 33512557]; sodium arsenite [PMID 29301061]; sunitinib [PMID 31533062]; tebufenpyrad [PMID 33512557]; temozolomide [PMID 31758290]; testosterone [PMID 21592394]; thapsigargin [PMID 22378314]; thifluzamide [PMID 33512557]; troglitazone [PMID 19140230]; tunicamycin [PMID 22378314, 29453283]; urethane [PMID 28818685]; valproic acid [PMID 23179753, 25979313, 28001369, 29154799]; zoledronic acid [PMID 20977926, 24714768].
KIF20A is in a complex with G3BP1; RORA.